Possible Homo sapiens genes, matched automatically to the figure's text: PCNA, WRN, BLM, RADX, RFWD3, FANCI, FANCD2, ATR, ATRIP, RAD1, HUS1

Caption: Collision of a replication fork, comprised of genomic DNA (dark blue) and newly synthesized DNA (green), with a LINE-1 insertion intermediate—an RNA:DNA hybrid made of LINE-1 mRNA (red) and LINE-1 cDNA (green). The LINE-1 insertion intermediate is recognized by the Fanconi Anemia pathway core complex and recruits and activates FANCD2 and FANCI, which are then monoubiquitinated. The stalled fork leads to an accumulation of RPA, which recruits ATR-ATRIP and the 9-1-1 (RAD9-HUS1-RAD1) complex, key replication stress signaling proteins. These coordinate the cell response to the replication stress, including phosphorylation of RPA. Failure to resolve this collision reduces cell fitness. A similar conflict could occur upstream of the lagging strand as well.
Paper: Cell fitness screens reveal a conflict between LINE-1 retrotransposition and DNA replication. Daniel Ardeljan, et al. Nat Struct Mol Biol. ;27(2):168-178. PMC7080318, Figure 7
Pathway figure: LINE-1-induced replication stress
